Pathway figure: Therapeutic tyrosine kinase inhibitors and anti-EGFR monoclonal antibodies in glioblastoma anti-EGFR mAbs bind the EGFR extracellular domain, preventing EGFR dimerization and subsequent activation
Paper: vNARs as Neutralizing Intracellular Therapeutic Agents: Glioblastoma as a Target. Alejandro Manzanares-Guzmán, et al. Antibodies (Basel). 2024 Mar;13(1). PMC10967338, F3
Candidate Homo sapiens genes, from OCR of the figure and alias matching: EGFR, BTC, TGFA, EGF, GRB2, PTEN, PDK1, STAT3, TSC1, TSC2, RHEB

Caption: Therapeutic tyrosine kinase inhibitors and anti-EGFR monoclonal antibodies in glioblastoma anti-EGFR mAbs bind the EGFR extracellular domain, preventing EGFR dimerization and subsequent activation. Tyrosine kinase inhibitors (TKIs) target the intracellular TK domain, blocking subsequent receptor tyrosine kinase pathways (RTKs)
